CPNE3 (Homo sapiens): relations recorded in Comparative Toxicogenomics Database
This database curates links between chemicals and genes. Its gene-to-gene pairs are inferred by rule, often only because both genes are linked to the same chemical, so the cited papers may not show a direct effect.

CPNE3 has its expression controlled by NOG [PMID 27188386].
CPNE3 has its state changed by OGA.
CPNE3 is affected by 1-chloro-2,4-dinitrobenzene [PMID 17374397]; 4-(ethoxymethylene)-2-phenyloxazol-5-one [PMID 17374397]; Arsenic [PMID 25304211]; Bisphenol B [PMID 34186270]; N(alpha)-methyl-L-tryptophan [PMID 31054353]; Vincristine [PMID 23649840]; antimycin A [PMID 33512557]; aristolochic acid A [PMID 33212167]; benzatropine [PMID 34122009]; benzo[a]pyrene [PMID 27901495]; benzo[a]pyrene diol epoxide I [PMID 20018196]; bisphenol A [PMID 31601247]; bisphenol F [PMID 34186270]; cadmium atom [PMID 24376830]; cyclosporin A [PMID 19770486, 25562108]; deguelin [PMID 33512557]; dorsomorphin [PMID 27188386]; enzyme inhibitor [PMID 23301498]; formaldehyde [PMID 23649840]; fulvestrant [PMID 31601247]; geldanamycin [PMID 26705709]; haloperidol [PMID 34122009]; ivermectin [PMID 32959892]; methylmercury chloride [PMID 28001369]; nickel sulfate [PMID 17374397].
CPNE3 is affected by sodium arsenite [PMID 30528433]; sunitinib [PMID 31533062]; tebufenpyrad [PMID 33512557]; testosterone enanthate [PMID 17440010]; thifluzamide [PMID 33512557]; thimerosal [PMID 27188386]; trichostatin A [PMID 24935251, 26272509, 27188386]; valproic acid [PMID 19101580, 29154799]; vorinostat [PMID 27188386]; zoledronic acid [PMID 20977926].